Organism: Pseudomonas aeruginosa PAO1
Location: Cytoplasmic Membrane

## Gene Ontology
Component: integral component of membrane

Protein: conserved hypothetical protein (PA5250)